ATRN (attractin)
Signalling relations curated in SPIKE. Organism: Homo sapiens.

- Interacts with: COPS5 (Y2H) [PMID 18624398]